D-ribose 5-phosphate biosynthesis in Methanococcoides burtonii (strain DSM 6242 / NBRC 107633 / OCM 468 / ACE-M)

Class: Carbohydrate biosynthesis

Member: Bifunctional enzyme Fae/Hps, gene fae-hps (Mbur_1994), UniProt Q12UK3, EC 4.2.1.147, 4.1.2.43
  5,6,7,8-tetrahydromethanopterin + formaldehyde = 5,10-methylenetetrahydromethanopterin + H2O [RHEA:24678]
  D-ribulose 5-phosphate + formaldehyde = D-arabino-hex-3-ulose 6-phosphate [RHEA:25201]
  Evidence for the pathway: by sequence model
